# 5-dehydro-4-deoxy-D-glucarate tartronate-semialdehyde-lyase
KEGG reaction R02754

## Equation
5-Dehydro-4-deoxy-D-glucarate <=> Pyruvate + 2-Hydroxy-3-oxopropanoate

## Compounds
  Pyruvate (C00022, C3H4O3)
  5-Dehydro-4-deoxy-D-glucarate (C00679, C6H8O7)
  2-Hydroxy-3-oxopropanoate (C01146, C3H4O4)

## Substrate-product pairs
  Pyruvate / 5-Dehydro-4-deoxy-D-glucarate (RC00307)
  5-Dehydro-4-deoxy-D-glucarate / 2-Hydroxy-3-oxopropanoate (RC00435)

## Pathways
  Ascorbate and aldarate metabolism (map00053)
  Metabolic pathways (map01100)

## Enzymes
  2-dehydro-3-deoxyglucarate aldolase (EC 4.1.2.20)

## Orthologs
  2-dehydro-3-deoxyglucarate aldolase (garL, K01630): E. coli garL

## Cross-references
  RHEA: 27729
